OptFlux repository model iTT548: Glycerolipid metabolism
Organism: an organism that the file does not name
5 reactions and 4 genes.

- sn-Glycerol 3-phosphate + 0.334 Iso-C15:0 CoA + 0.069 Anteiso-C15:0 CoA + 0.047 Iso-C16:0 CoA + 0.014 Palmitoyl-CoA (n-C16:0CoA) + 0.0015 (2E)-Hexadecenoyl-CoA (n-C16:1CoA) + 0.45 Iso-C17:0 CoA + 0.075 Anteiso-C17:1 CoA -> Coenzyme A (CoA) + 1-Acyl-sn-glycerol 3-phosphate in the cytoplasm. acyl-CoA:sn-glycerol-3-phosphate 1-O-acyltransferase (EC 2.3.1.15), encoded by TTC0841 or TTC1384.
- 0.334 Iso-C15:0 CoA + 0.069 Anteiso-C15:0 CoA + 0.047 Iso-C16:0 CoA + 0.014 Palmitoyl-CoA (n-C16:0CoA) + 0.0015 (2E)-Hexadecenoyl-CoA (n-C16:1CoA) + 0.45 Iso-C17:0 CoA + 0.075 Anteiso-C17:1 CoA + 1-Acyl-sn-glycerol 3-phosphate -> Coenzyme A (CoA) + Phosphatidate in the cytoplasm. acyl-CoA:1-acyl-sn-glycerol-3-phosphate 2-O-acyltransferase (EC 2.3.1.51), encoded by TTC0983.
- Adenosine 5'-triphosphate (ATP) + 1,2-Diacyl-sn-glycerol -> Adenosine 5'-diphosphate (ADP) + Phosphatidate in the cytoplasm. ATP:1,2-diacylglycerol 3-phosphotransferase (EC 2.7.1.107), encoded by TTC0682.
- UDP-D-glucose + 1,2-Diacyl-sn-glycerol -> monoglucosyl-1,2 diacylglycerol + Hydron + Uridine 5'-diphosphate (UDP) in the cytoplasm. UDP-glucosyltransferase (diglucosyl), no gene assigned.
- monoglucosyl-1,2 diacylglycerol + UDP-D-glucose -> diglucosyl-1,2 diacylglycerol + Hydron + Uridine 5'-diphosphate (UDP) in the cytoplasm. UDP-glucosyltransferase (monoglucosyl), no gene assigned.